MNXR181197: alcohol dehydrogenase [NAD(P)+]

Reaction: NADH (MNXM10) + (2E)-geranial (MNXM1368412) = (1S,5S)-carveol (MNXM4886) + NAD(+) (MNXM8)
Not balanced or not checked.
EC numbers: 1.1.1.71 (alcohol dehydrogenase [NAD(P)(+)])

The same reaction in each source database:
- ModelSEED rxn35861 (alcohol dehydrogenase [NAD(P)+]; ALCOHOL-DEHYDROGENASE-NADP+-RXN.c.metaexp.CPD-10052_GERANIAL_NAD_NADH; alcohol dehydrogenase [NAD(P)]; alcohol:NAD(P)+ oxidoreductase; aldehyde reductase (NADPH/NADH); retinal reductase): NAD + H+ + (4S,6S)-cis-Carveol = NADH + Geranial
